# Oxaflozane (INN)
KEGG drug D07340

## Properties
  Formula: C14H18F3NO
  Exact mass: 273.1340
  Mol weight: 273.29

## Efficacy
  Antianxiety, Antidepressant

## Interactions
  Drug interaction

## Classification
  Anatomical Therapeutic Chemical (ATC) classification > N NERVOUS SYSTEM > N06 PSYCHOANALEPTICS > N06A ANTIDEPRESSANTS > N06AX Other antidepressants > N06AX10 Oxaflozane

## Comment
  ATC code: N06AX10

## Cross-references
  CAS: 26629-87-8
  PubChem: 51091677
  LigandBox: D07340
  NIKKAJI: J9.801I
